EID1 (EP300 interacting inhibitor of differentiation 1)
Signalling relations curated in SPIKE. Organism: Homo sapiens.

- Interacts with: UBAC1 (Y2H) [PMID 17145710, 17353931]; RB1 (IP) [PMID 16189514]; EIF4EBP1 (Y2H) [PMID 17145710]